Arabinose-proton symporter (araE, Z4161, UniProt P0AE25); also called Arabinose transporter

Organism: Escherichia coli K-12 MG1655
Location: Cell inner membrane; Multi-pass membrane protein
General function: Involved in transmembrane transporter activity
Specific function: Uptake of arabinose across the boundary membrane with the concomitant transport of protons into the cell (symport system)

Gene Ontology
Component: cell part; integral to membrane; intrinsic to membrane; membrane; membrane part
Function: substrate-specific transmembrane transporter activity; transmembrane transporter activity; transporter activity
Process: establishment of localization; transmembrane transport; transport

References
PMID 11258796, PMID 11206551